N-acetyl-beta-D-galactosaminyl-(1->4)-beta-D-galactosyl-(1->4)-beta-D-glucosyl-(1<->1')-ceramide (cpd41623) in ModelSEED biochemistry

formula C24H40N2O18R2, charge 0; SMILES *C(=O)N[C@@H](CO[C@@H]1O[C@H](CO)[C@@H](O[C@@H]2O[C@H](CO)[C@H](O[C@@H]3O[C@H](CO)[C@H](O)[C@H](O)[C@H]3NC(C)=O)[C@H](O)[C@H]2O)[C@H](O)[C@H]1O)[C@@H](*)O

ChEBI 90085

Formed in:
- H2O + ganglioside GM2 <=> Neu5Ac + N-acetyl-beta-D-galactosaminyl-(1->4)-beta-D-galactosyl-(1->4)-beta-D-glucosyl-(1<->1')-ceramide (rxn52566)
- UDP-GalNAc + beta-D-galactosyl-(1->4)-beta-D-glucosyl-(1<->1)-ceramide <=> UDP + H+ + N-acetyl-beta-D-galactosaminyl-(1->4)-beta-D-galactosyl-(1->4)-beta-D-glucosyl-(1<->1')-ceramide (rxn55272)
Consumed in:
- H2O + N-acetyl-beta-D-galactosaminyl-(1->4)-beta-D-galactosyl-(1->4)-beta-D-glucosyl-(1<->1')-ceramide <=> N-Acetyl-beta-D-galactosamine + beta-D-galactosyl-(1->4)-beta-D-glucosyl-(1<->1)-ceramide (rxn52625)